MNXR130163: L-tyrosine,NADPH:oxygen oxidoreductase (N-hydroxylating)

Reaction: NADP(+) (MNXM5) + N-hydroxy-L-tyrosine (MNXM731390) + H2O (WATER) = O2 (MNXM735438) + NADPH (MNXM738702) + L-tyrosine (MNXM76)
Mass and charge balanced.
Compounds:
- NADP(+) (MNXM5; chebi:58349), C21H25N7O17P3, charge -3, SMILES NC(=O)C1=CC=C[N+]([C@@H]2O[C@H](COP(=O)([O-])OP(=O)([O-])OC[C@H]3O[C@@H](N4C=NC5=C4N=CN=C5N)[C@H](OP(=O)([O-])[O-])[C@@H]3O)[C@@H](O)[C@H]2O)=C1
- N-hydroxy-L-tyrosine (MNXM731390; chebi:58547), C9H10NO4, charge -1, SMILES O=C([O-])[C@H](CC1=CC=C(O)C=C1)NO
- H2O (WATER; mnx:WATER), H2O, charge 0, SMILES [H]O[H]
- O2 (MNXM735438; chebi:15379), O2, charge 0, SMILES O=O
- NADPH (MNXM738702; chebi:57783), C21H26N7O17P3, charge -4, SMILES NC(=O)C1=CN([C@@H]2O[C@H](COP(=O)([O-])OP(=O)([O-])OC[C@H]3O[C@@H](N4C=NC5=C4N=CN=C5N)[C@H](OP(=O)([O-])[O-])[C@@H]3O)[C@@H](O)[C@H]2O)C=CC1
- L-tyrosine (MNXM76; chebi:58315), C9H11NO3, charge 0, SMILES [NH3+][C@@H](CC1=CC=C(O)C=C1)C(=O)[O-]
EC numbers: 1.14.13.41 (Transferred entry: 1.14.14.36); 1.14.14.36 (tyrosine N-monooxygenase)

The same reaction in each source database:
- SABIO-RK 1093: H+ + L-Tyrosine + NADPH + O2 = H2O + NADP+ + N-Hydroxy-L-tyrosine
- ModelSEED rxn00523 (L-tyrosine,NADPH:oxygen oxidoreductase (N-hydroxylating); CYP79A1; L-Tyrosine,NADPH:oxygen oxidoreductase (N-hydroxylating); R00730; Tyrosine N-hydroxylase; Tyrosine N-monooxygenase; tyrosine N-hydroxylase; tyrosine N-monooxygenase): NADPH + O2 + L-Tyrosine = H2O + NADP + N-Hydroxy-L-tyrosine
- ModelSEED rxn27401 (CYP79A1; L-Tyrosine,NADPH:oxygen oxidoreductase (N-hydroxylating); L-tyrosine,NADPH:oxygen oxidoreductase (N-hydroxylating); TYROSINE-N-MONOOXYGENASE-RXN.e; Tyrosine N-hydroxylase; Tyrosine N-monooxygenase; tyrosine N-hydroxylase; tyrosine N-monooxygenase): NADPH + O2 + L-Tyrosine = H2O + NADP + N-Hydroxy-L-tyrosine
- ModelSEED rxn29938 (Tyrosine N-hydroxylase; CYP79A1; L-Tyrosine,NADPH:oxygen oxidoreductase (N-hydroxylating); L-tyrosine,NADPH:oxygen oxidoreductase (N-hydroxylating); TYROSINE-N-MONOOXYGENASE-RXN.d; Tyrosine N-monooxygenase; tyrosine N-hydroxylase; tyrosine N-monooxygenase): NADPH + O2 + L-Tyrosine = H2O + NADP + N-Hydroxy-L-tyrosine
- ModelSEED rxn33232 (Tyrosine N-monooxygenase; CYP79A1; L-Tyrosine,NADPH:oxygen oxidoreductase (N-hydroxylating); L-tyrosine,NADPH:oxygen oxidoreductase (N-hydroxylating); Tyrosine N-hydroxylase; rxn1589_m; tyrosine N-hydroxylase; tyrosine N-monooxygenase): NADPH + O2 + L-Tyrosine = H2O + NADP + N-Hydroxy-L-tyrosine
